# 1-acyl-sn-glycero-3-phosphoethanolamine

SwissLipids class SLM:000000354.
Abbreviation: LPE
Synonyms: Lysophosphatidylethanolamine
Parent class: 1-acylglycero-3-phosphoethanolamine
Formula: C6H13NO7PR
SMILES: [NH3+]CCOP([O-])(=O)OC[C@H](O)COC([*])=O
ChEBI: CHEBI:64381
Lipid structures in the class: 84
PMIDs: 15695510, 17890783, 18458083, 18772128, 18782225, 20016004, 24828044, 25014274

Fatty acyl-CoA + 1-acyl-sn-glycero-3-phosphoethanolamine => CoA + 1,2-diacyl-sn-glycero-3-phosphoethanolamine (RHEA:32996), catalysed by ALE1 (Saccharomyces cerevisiae S288c), MBOAT2 (Homo sapiens)
(5Z,8Z,11Z,14Z)-eicosatetraenoyl-CoA + 1-acyl-sn-glycero-3-phosphoethanolamine => 1-acyl-2-(5Z,8Z,11Z,14Z)-eicosatetraenoyl-sn-glycero-3-phosphoethanolamine + CoA (RHEA:37576), catalysed by LPCAT3 (Homo sapiens), LPCAT4 (Homo sapiens)
1-acyl-sn-glycero-3-phosphoethanolamine + (9Z,12Z)-octadecadienoyl-CoA => CoA + 1-acyl-2-(9Z,12Z)-octadecadienoyl-sn-glycero-3-phosphoethanolamine (RHEA:37580), catalysed by LPCAT3 (Homo sapiens)
1-acyl-sn-glycero-3-phosphoethanolamine + (9Z)-octadecenoyl-CoA => CoA + 1-acyl-2-(9Z)-octadecenoyl-sn-glycero-3-phosphoethanolamine (RHEA:37732), catalysed by LPCAT4 (Homo sapiens), TGL3 (Saccharomyces cerevisiae S288c)
hexadecanoyl-CoA + 1-acyl-sn-glycero-3-phosphoethanolamine => 1-acyl-2-hexadecanoyl-sn-glycero-3-phosphoethanolamine + CoA (RHEA:37768), catalysed by LPCAT4 (Homo sapiens), TGL3 (Saccharomyces cerevisiae S288c)
1-acyl-sn-glycero-3-phosphoethanolamine + octadecanoyl-CoA => 1-acyl-2-octadecanoyl-sn-glycero-3-phosphoethanolamine + CoA (RHEA:37772), catalysed by LPCAT4 (Homo sapiens)
1-acyl-sn-glycero-3-phosphoethanolamine + octanoyl-CoA => CoA + 1-acyl-2-octanoyl-sn-glycero-3-phosphoethanolamine (RHEA:37776), catalysed by LPCAT4 (Homo sapiens)
H2O + 1-acyl-2-(9Z,12Z)-octadecadienoyl-sn-glycero-3-phosphoethanolamine => (9Z,12Z)-octadecadienoate + 1-acyl-sn-glycero-3-phosphoethanolamine + H+ (RHEA:40640), catalysed by PNPLA8 (Homo sapiens)
H2O + 1-acyl-2-(5Z,8Z,11Z,14Z)-eicosatetraenoyl-sn-glycero-3-phosphoethanolamine => H+ + 1-acyl-sn-glycero-3-phosphoethanolamine + (5Z,8Z,11Z,14Z)-eicosatetraenoate (RHEA:40648), catalysed by PNPLA8 (Homo sapiens)
1-acyl-sn-glycero-3-phosphoethanolamine => 1-acyl-sn-glycero-3-phosphoethanolamine (RHEA:43869), catalysed by Mfsd2a (Mus musculus)
H2O + 1-acyl-sn-glycero-3-phosphoethanolamine => H+ + sn-glycero-3-phosphoethanolamine + Fatty acids (RHEA:32968), catalysed by YOR29-10 (Saccharomyces cerevisiae S288c)
Proteins acting on it or on its members in Saccharomyces cerevisiae (strain ATCC 204508 / S288c) (Baker's yeast): ALE1 (Lysophospholipid acyltransferase), TGL3 (Triacylglycerol lipase 3), LPL1 (Lipid droplet phospholipase 1)
Proteins acting on it or on its members in Homo sapiens (Human): MBOAT2 (Membrane-bound glycerophospholipid O-acyltransferase 2), LPCAT3 (Lysophospholipid acyltransferase 5), LPCAT4 (Lysophospholipid acyltransferase LPCAT4), PNPLA8 (Calcium-independent phospholipase A2-gamma)
Proteins acting on it or on its members in Mus musculus (Mouse): Mfsd2a (Sodium-dependent lysophosphatidylcholine symporter 1)